# COL27A1
Organism: Homo sapiens
Identifier: Q8IZC6
Protein name: Collagen alpha-1(XXVII) chain

Regulation collected from pathway and interaction resources:
- AR (Androgen receptor) regulates transcription of COL27A1 [HTRIdb; PMID 20610535]
- CTCF (Transcriptional repressor CTCF) induces transcription of COL27A1 [DoRothEA-A, ENCODE-distal, HOCOMOCO, JASPAR, ORegAnno, PAZAR, ReMap, DoRothEA confidence A; PMID 22951020]

Intercellular roles and location: ecm, extracellular, intracellular, ligand, secreted